Caption: The structure and function of MHC. (A) MHC-II antigen presentation pathway. This pathway illustrates the process by which exogenous antigens (e.g., TAAs, apoptotic bodies, or cellular debris) are internalized by APCs through phagocytosis. These antigens are subsequently processed within endosomal compartments, where the antigens are degraded into peptides. The peptides are then loaded onto MHC-II molecules, which are trafficked to the cell surface. Peptide–MHC-II are recognized by CD4+ T cells via the TCR at the membrane, leading to activation and cytokine secretion. This pathway is primarily involved in initiating and modulating Th cell responses. (B) MHC-I antigen presentation pathway. This pathway shows the presentation of endogenous antigens (e.g., cytosolic proteins from tumor cells or intracellular pathogens). These proteins are degraded by proteasomes into peptide fragments, which are then translocated into the endoplasmic reticulum where the proteins are loaded onto MHC-I molecules. The peptide–MHC-I complexes are transported to the cell surface, where the peptide–MHC-I complexes are recognized by CD8+ CTLs via the TCRs. This recognition enables CTLs to target and eliminate infected or malignant cells. pAPCs may also cross-present exogenous antigens via the MHC-I pathway to activate naïve CD8+ T cells. APC: antigen-presenting cell; CTL: cytotoxic T lymphocyte; MHC-I: major histocompatibility complex class I; MHC-II: major histocompatibility complex class II; pAPC: professional antigen-presenting cell; TAA, tumor-associated antigen; TCR, T cell receptor. The figure was created by Figdraw
Paper: Biological mechanism and immune response of MHC-II expression in tumor cells. Mengya Zhou, et al. Cancer Biol Med. 2025 Nov 15;22(11). PMC12624811, F1
Pathway figure: Structure and function of MHC
